sept6 (ZFIN:ZDB-GENE-030131-1414)
Organism: Danio rerio
Type: Gene Ontology causal activity model

Annotated activities:
- septin6 acts causally upstream of or within determination of liver left/right asymmetry [mutant phenotype: PMID 24469395]
- septin6 acts causally upstream of or within cilium assembly [mutant phenotype: PMID 24469395]
- septin6 acts causally upstream of or within determination of left/right asymmetry in lateral mesoderm [mutant phenotype: PMID 24469395]
- septin6 acts causally upstream of or within determination of heart left/right asymmetry [mutant phenotype: PMID 24469395]
- septin6 acts causally upstream of or within determination of digestive tract left/right asymmetry [mutant phenotype: PMID 24469395]
- septin6 acts causally upstream of or within determination of left/right symmetry [mutant phenotype: PMID 24469395]
- septin6 acts causally upstream of or within determination of pancreatic left/right asymmetry [mutant phenotype: PMID 24469395]
Other statements:
- septin6 (located in cilium) [direct assay: PMID 24469395]